Network: PINK1-Parkin-mediated MFN2 degradation
KEGG network element N01052, Homo sapiens
Type: Reference

## Definition
PINK1 -> PRKN -| MFN1/2

## Steps
1. PINK1 activates PRKN.
2. PRKN inhibits MFN1/2 (MFN1, MFN2).

## Genes
PINK1; PTEN induced kinase 1 (GeneID 65018)
PRKN; parkin RBR E3 ubiquitin protein ligase (GeneID 5071)
MFN1; mitofusin 1 (GeneID 55669)
MFN2; mitofusin 2 (GeneID 9927)

## Network maps
Parkinson disease (nt06463)
Pathways of neurodegeneration (nt06466)

## Pathways
Mitophagy - animal (hsa04137)

## References
Palikaras K et al. Mechanisms of mitophagy in cellular homeostasis, physiology and pathology. Nat Cell Biol 20:1013-1022 (2018) PMID:30154567
Yoo SM and Jung YK. A Molecular Approach to Mitophagy and Mitochondrial Dynamics. Mol Cells 41:18-26 (2018) PMID:29370689
McLelland GL et al. Mfn2 ubiquitination by PINK1/parkin gates the p97-dependent release of ER from mitochondria to drive mitophagy. Elife 7:e32866 (2018) PMID:29676259
